# UTRN (utrophin)

Organism: Homo sapiens
Source: PhosphoSitePlus regulatory sites

Modified sites with a known effect (1):
- S1258 phosphorylation: TLEERMKsTEVLPEK | function: molecular association, regulation | protein binding: DAG1 (induced) | PMID 19945424

Protein type: Dystrophin complex; Motility/polarity/chemotaxis
UniProt: P46939
